A KEGG ortholog group

## Functional classification
- KEGG Orthology (KO) > Brite Hierarchies > Protein families: signaling and cellular processes > Transporters
- Transporters > ABC transporters, prokaryotic type > Metallic cation, iron-siderophore and vitamin B12 transporters > Manganese/iron transporter

Name of this ortholog: manganese/iron transport system permease protein
KEGG ortholog K09819
Symbol: ABC.MN.P

## Cross-references
- COG: COG1108
- TC: 3.A.1.15
